L-tyrosine biosynthesis III (MetaCyc pathway; reactions matched in BKMS-react)

1. Chorismate = prephenate
   enzyme: chorismate mutase (EC 5.4.99.5) [Saccharomyces cerevisiae S288C ARO7; Escherichia coli K-12 pheA, tyrA; Arabidopsis thaliana CM1, CM2, CM3; Bacillus subtilis subsp. subtilis str. 168 aroA, aroH]
   note: natural substrates
   ids: KEGG R01715; MetaCyc CHORISMATEMUT-RXN; SABIO-RK 1827; BRENDA BR252
2. L-arogenate + NAD+ = L-tyrosine + NADH + CO2 + H+
   enzyme: prephenate dehydrogenase (EC 1.3.1.12) [Escherichia coli K-12 tyrA; Bacillus subtilis subsp. subtilis str. 168 tyrA]; arogenate dehydrogenase (EC 1.3.1.43); arogenate dehydrogenase (NADP+) (EC 1.3.1.78) [Arabidopsis thaliana TYRAAT1, TYRAAT2]; arogenate dehydrogenase [NAD(P)+] (EC 1.3.1.79)
   note: NADP+ (ec 1.3.1.79, see R00733); natural substrates
   ids: KEGG R00732; MetaCyc CYCLOHEXADIENYL-DEHYDROGENASE-RXN,RXN-14476_WOP; SABIO-RK 1095; BRENDA BR36825
3. L-arogenate + oxaloacetate = prephenate + L-aspartate
   enzyme: aspartate transaminase (EC 2.6.1.1) [Homo sapiens GOT1L1, GOT1, GOT2; Mus musculus Got1l1, Got1, Got2; Saccharomyces cerevisiae S288C AAT2, AAT1; Escherichia coli K-12 aspC; Arabidopsis thaliana ASP1, ASP2, ASP3, ASP4, ASP5, PAT; Bacillus subtilis subsp. subtilis str. 168 aspB, yhdR]; aromatic-amino-acid transaminase (EC 2.6.1.57) [Saccharomyces cerevisiae S288C ARO8, ARO9; Escherichia coli K-12 tyrB]; aspartate-prephenate aminotransferase (EC 2.6.1.78) [Arabidopsis thaliana PAT]; glutamate-prephenate aminotransferase (EC 2.6.1.79) [Arabidopsis thaliana PAT]
   note: natural substrates
   ids: KEGG R01731; MetaCyc PREPHENATE-ASP-TRANSAMINE-RXN; SABIO-RK 1841; BRENDA BR48629
4. L-arogenate + 2-oxoglutarate = prephenate + L-glutamate
   enzyme: aspartate transaminase (EC 2.6.1.1) [Homo sapiens GOT1L1, GOT1, GOT2; Mus musculus Got1l1, Got1, Got2; Saccharomyces cerevisiae S288C AAT2, AAT1; Escherichia coli K-12 aspC; Arabidopsis thaliana ASP1, ASP2, ASP3, ASP4, ASP5, PAT; Bacillus subtilis subsp. subtilis str. 168 aspB, yhdR]; aromatic-amino-acid transaminase (EC 2.6.1.57) [Saccharomyces cerevisiae S288C ARO8, ARO9; Escherichia coli K-12 tyrB]; aspartate-prephenate aminotransferase (EC 2.6.1.78) [Arabidopsis thaliana PAT]; glutamate-prephenate aminotransferase (EC 2.6.1.79) [Arabidopsis thaliana PAT]
   note: natural substrates
   ids: KEGG R07276; MetaCyc PREPHENATE-TRANSAMINE-RXN; SABIO-RK 9205; BRENDA BR48630
Gene names in square brackets are Swiss-Prot proteins with that EC number.